A compound

[Properties]
- Formula: C44H58N8O6
- Exact mass: 794.4479
- Mol weight: 794.9813

[Pathways]
- HIV protease inhibitors (map07218)

This compound is A 77003.
KEGG compound C15660

[Cross-references]
- CAS: 134878-17-4
- PubChem: 17396649
- PDB-CCD: A77[PDBj]
- NIKKAJI: J438.982D
